A drug group

## Class
* Cardiovascular agent
* DG01466  Adrenergic receptor antagonist
* DG01464  beta-Adrenergic receptor antagonist (Beta blocker)
* DG01461  beta1-Adrenergic receptor antagonist
* DG03231  Antihypertensive
* Metabolizing enzyme substrate
* DG01644  CYP2D6 substrate

Name of this drug group: Nebivolol
KEGG drug group DG00319

## Members
* D05127  Nebivolol (USAN/INN)  <US>
* D06622  Nebivolol hydrochloride (USAN)  <US>

## Comment
* ATC code: C07AB12
